MNXR153354: 3-dehydroquinate synthase

Reaction: 7-phospho-2-dehydro-3-deoxy-D-arabino-heptonate (MNXM1219) = 3-dehydroquinate (MNXM736874) + phosphate (MNXM9)
Mass and charge balanced.
Compounds:
- 7-phospho-2-dehydro-3-deoxy-D-arabino-heptonate (MNXM1219; chebi:58394), C7H10O10P, charge -3, SMILES O=C([O-])C(=O)C[C@@H](O)[C@H](O)[C@H](O)COP(=O)([O-])[O-]
- 3-dehydroquinate (MNXM736874; chebi:32364), C7H9O6, charge -1, SMILES O=C1C[C@@](O)(C(=O)[O-])C[C@@H](O)[C@@H]1O
- phosphate (MNXM9; chebi:43474), HO4P, charge -2, SMILES [H]OP(=O)([O-])[O-]
EC numbers: 4.2.3.4 (3-dehydroquinate synthase)

The same reaction in each source database:
- BiGG DHQS (3-dehydroquinate synthase): 3-Dehydroquinate + Phosphate = 2-Dehydro-3-deoxy-D-arabino-heptonate 7-phosphate
- BiGG DHQS_1 (3-dehydroquinate synthase): 3-Dehydroquinate + Phosphate = 2-Dehydro-3-deoxy-D-arabino-heptonate 7-phosphate
- BiGG DHQS_2 (3-dehydroquinate synthase): 3-Dehydroquinate + H+ + Phosphate = 2-Dehydro-3-deoxy-D-arabino-heptonate 7-phosphate
- KEGG R03083 (2-dehydro-3-deoxy-D-arabino-heptonate 7-phosphate phosphate-lyase (cyclyzing)): 2-Dehydro-3-deoxy-D-arabino-heptonate 7-phosphate <=> 3-Dehydroquinate + Orthophosphate
- MetaCyc 3-DEHYDROQUINATE-SYNTHASE-RXN: 3-deoxy-D-arabino-heptulosonate 7-phosphate => 3-dehydroquinate + phosphate
- Rhea 21968: 7-phospho-2-dehydro-3-deoxy-D-arabino-heptonate = 3-dehydroquinate + phosphate
- SABIO-RK 2923: 2-Dehydro-3-deoxy-D-arabino-heptonate 7-phosphate = Phosphate + 3-Dehydroquinate
- ModelSEED rxn02212 (2-Dehydro-3-deoxy-D-arabino-heptonate 7-phosphate phosphate-lyase (cyclyzing); (cyclyzing); 2-Dehydro-3-deoxy-D-arabino-heptonate 7-phosphate phosphate-lyase; 3-dehydroquinate synthase; 3-dehydroquinate synthetase; 3-dehydroquinate-forming); 3-dehydroquinatesynthase; 3-deoxy-D-arabino-hept-2-ulosonate-7-phosphate phosphate-lyase (cyclizing, 3-dehydroquinate-forming); 3-deoxy-arabino-heptulonate-7-phosphate phosphate-lyase (cyclizing; 3-deoxy-arabino-heptulonate-7-phosphate phosphate-lyase (cyclizing); 3-deoxy-arabino-heptulosonate-7-phosphate phosphate-lyase (cyclizing); 5-dehydroquinate synthase; 5-dehydroquinic acid synthetase; R03083; dehydroquinate synthase): DAHP = Phosphate + 5-Dehydroquinate
- ModelSEED rxn32559 (3-DEHYDROQUINATE-SYNTHASE-RXN.d; (cyclyzing); 2-Dehydro-3-deoxy-D-arabino-heptonate 7-phosphate phosphate-lyase; 2-Dehydro-3-deoxy-D-arabino-heptonate 7-phosphate phosphate-lyase (cyclyzing); 3-dehydroquinate synthase; 3-dehydroquinate synthetase; 3-dehydroquinate-forming); 3-dehydroquinatesynthase; 3-deoxy-D-arabino-hept-2-ulosonate-7-phosphate phosphate-lyase (cyclizing, 3-dehydroquinate-forming); 3-deoxy-arabino-heptulonate-7-phosphate phosphate-lyase (cyclizing; 3-deoxy-arabino-heptulonate-7-phosphate phosphate-lyase (cyclizing); 3-deoxy-arabino-heptulosonate-7-phosphate phosphate-lyase (cyclizing); 5-dehydroquinate synthase; 5-dehydroquinic acid synthetase; dehydroquinate synthase): DAHP = Phosphate + 5-Dehydroquinate
- VMH DHQS: 2-Dehydro-3-deoxy-D-arabino-heptonate 7-phosphate => hydrogenphosphate + 3-Dehydroquinate
